Ortholog: bZIP transcription factor 19/23/24
KEGG ortholog K25785
Symbol: BZIP19_23_24

Functional classification:
- KEGG Orthology (KO) > Brite Hierarchies > Protein families: genetic information processing > Transcription factors
- Transcription factors > Eukaryotic type > Basic leucine zipper (bZIP) > Plant bZIP factors

Genes in model organisms:
- Arabidopsis thaliana (thale cress): bZIP23, BZIP24, bZIP19
- Oryza sativa japonica (Japanese rice): 107278258, 107278706, 136351142, 4342078

References:
- Castro PH et al. Phylogenetic analysis of F-bZIP transcription factors indicates conservation of the zinc deficiency response across land plants. Sci Rep 7:3806 (2017) PMID:28630437
